methanesulfonate degradation

Source: MetaCyc pathway diagram

Identifier: PWY-6044

Processes:
1. methanesulfonate + NADH + O2 => sulfite + NAD+ + formaldehyde + H2O
   catalysed by: methanesulfonate monooxygenase (MsmA, MsmD, MsmC, MsmB)
